Pathway figure: Diagrammatic representation of biosynthesis and transportation of allantoin under oxidative stress conditions
Paper: Allantoin: A Potential Compound for the Mitigation of Adverse Effects of Abiotic Stresses in Plants. Rasleen Kaur, et al. Plants (Basel). 2023 Sep;12(17). PMC10489999, F1
Candidate Homo sapiens genes, from OCR of the figure and alias matching: APRT, MFAP1, NT5C2, PSD, PISD, FBXL15, IMPA1, BRAP, XDH, SORD, HMBS

Caption: Diagrammatic representation of biosynthesis and transportation of allantoin under oxidative stress conditions. Disturbance in the normal cellular metabolism of plants due to abiotic stress conditions provokes the over-accumulation of reactive oxygen species (ROS), leading to oxidative stress, which is detrimental to vital cellular components. In order to overcome stress responses, plants have developed defensive mechanisms through alterations in the purine catabolism pathway. (A: epidermis; B: cortex; C: endodermis; D: pericycle; E: vascular bundle; AMP: adenosine monophosphate; ALN: allantoinase; ALNS: allantoin synthase; ER: endoplasmic reticulum; GMP: guanosine monophospahte; IMP: inosine monophospahte; UO: uricase; XDH: xanthine dehydrogenase)
